Reactions and enzymes of one metabolic pathway
-  (EC 1.14.13): (4R)-perillyl aldehyde + dioxygen + NADH = (4R)-perillate + H2O + NAD+
   note: natural substrates
   ids: MetaCyc RXN-11462
-  (EC 1.14.13): (4R)-limonene + dioxygen + NADH + H+ = (R)-perillyl alcohol + NAD+ + H2O
   note: natural substrates
   ids: MetaCyc RXN-11493
- perillyl-alcohol dehydrogenase (EC 1.1.1.144); aryl-alcohol dehydrogenase (EC 1.1.1.90) [Homo sapiens ADH1B, ADH1C]: (R)-perillyl alcohol + NAD+ = (R)-perillaldehyde + NADH
   note: natural substrates
   ids: MetaCyc RXN-15824; BRENDA BS257290
Gene names in square brackets are Swiss-Prot proteins with that EC number.

Pathway: limonene degradation III (to perillate) (MetaCyc pathway; reactions matched in BKMS-react)